Organism: Homo sapiens
Source: CellChatDB, pathway

Members (3):
- TNFRSF13B, TNFRSF17, TNFSF13

Category: APRIL